# C1a-C2a:*-*:C1b-C2b; C1b-C2b:*-*:C1a+C1b-C2a+C1b
KEGG reaction class RC02235 (atom-type changes at the reaction centre, the different atoms and the matched atoms)

## Substrate-product pairs
- Valproic acid / 2-n-Propyl-4-pentenoic acid
- (9Z,12Z)-Hexadeca-9,12-dienoyl-CoA / (9Z,12Z)-Hexadeca-9,12,15-trienoyl-CoA

## Reactions
- Valproic acid <=> 2-n-Propyl-4-pentenoic acid (R08324)
- (9Z,12Z)-Hexadeca-9,12-dienoyl-CoA + Reduced acceptor + Oxygen <=> (9Z,12Z)-Hexadeca-9,12,15-trienoyl-CoA + Acceptor + 2 H2O (R11643)

## Orthologs
- cytochrome P450 family 2 subfamily A6 [EC:1.14.14.-] (K17683)
- cytochrome P450 family 2 subfamily B6 [EC:1.14.14.-] (K17709)
- cytochrome P450 family 2 subfamily C9 [EC:1.14.14.51 1.14.14.52 1.14.14.53 1.14.14.-] (K17719)
